Ozone (part 40 of 46)
Homo sapiens, Comparative Toxicogenomics Database, MeSH D010126

- [Air Pollutants results in increased abundance of [Acrolein co-treated with methacrylaldehyde co-treated with alpha-pinene co-treated with Ozone]] which results in decreased expression of TRIM25 mRNA (PMID 32699268)
- [Air Pollutants results in increased abundance of Ozone] which affects the expression of TRIM25 mRNA (PMID 35430440)
- [Volatile Organic Compounds co-treated with Ozone] results in decreased expression of TRIM25 mRNA (PMID 32699268)
- [Acrolein co-treated with methacrylaldehyde co-treated with alpha-pinene co-treated with Ozone] results in decreased expression of and results in increased oxidation of TRIM39 mRNA (PMID 32699268)
- [Acrolein co-treated with methacrylaldehyde co-treated with Ozone] results in decreased expression of and results in increased oxidation of TRIM39 mRNA (PMID 32845096)
- [Air Pollutants results in increased abundance of [Acrolein co-treated with methacrylaldehyde co-treated with alpha-pinene co-treated with Ozone]] which results in decreased expression of and results in increased oxidation of TRIM39 mRNA (PMID 32699268)
- [Air Pollutants results in increased abundance of Ozone] which affects the expression of TRIM39 mRNA (PMID 35430440)
- [Volatile Organic Compounds co-treated with Ozone] results in decreased expression of and results in increased oxidation of TRIM39 mRNA (PMID 32699268)
- [Air Pollutants results in increased abundance of Ozone] which affects the expression of TRIM4 mRNA (PMID 35430440)
- [Air Pollutants results in increased abundance of Ozone] which affects the expression of TRIM41 mRNA (PMID 35430440)
- [Acrolein co-treated with methacrylaldehyde co-treated with alpha-pinene co-treated with Ozone] results in increased oxidation of TRIM5 mRNA (PMID 32699268)
- [Air Pollutants results in increased abundance of [Acrolein co-treated with methacrylaldehyde co-treated with alpha-pinene co-treated with Ozone]] which results in increased oxidation of TRIM5 mRNA (PMID 32699268)
- [Volatile Organic Compounds co-treated with Ozone] results in increased oxidation of TRIM5 mRNA (PMID 32699268)
- [Air Pollutants results in increased abundance of Ozone] which affects the expression of TRIM59 mRNA (PMID 35430440)
- [Air Pollutants results in increased abundance of Ozone] which affects the expression of TRIM8 mRNA (PMID 35430440)
- [Acrolein co-treated with methacrylaldehyde co-treated with alpha-pinene co-treated with Ozone] results in increased expression of and results in increased oxidation of TRIO mRNA (PMID 32699268)
- [Acrolein co-treated with methacrylaldehyde co-treated with Ozone] results in increased expression of and results in increased oxidation of TRIO mRNA (PMID 32845096)
- [Air Pollutants results in increased abundance of [Acrolein co-treated with methacrylaldehyde co-treated with alpha-pinene co-treated with Ozone]] which results in increased expression of and results in increased oxidation of TRIO mRNA (PMID 32699268)
- [Volatile Organic Compounds co-treated with Ozone] results in increased expression of and results in increased oxidation of TRIO mRNA (PMID 32699268)
- [Air Pollutants results in increased abundance of Ozone] which affects the expression of TRIOBP mRNA (PMID 35430440)
- [Acrolein co-treated with methacrylaldehyde co-treated with alpha-pinene co-treated with Ozone] results in increased expression of TRIP13 mRNA (PMID 32699268)
- [Air Pollutants results in increased abundance of [Acrolein co-treated with methacrylaldehyde co-treated with alpha-pinene co-treated with Ozone]] which results in increased expression of TRIP13 mRNA (PMID 32699268)
- [Volatile Organic Compounds co-treated with Ozone] results in increased expression of TRIP13 mRNA (PMID 32699268)
- [Air Pollutants results in increased abundance of Ozone] which affects the expression of TRIP6 mRNA (PMID 35430440)
- [Acrolein co-treated with methacrylaldehyde co-treated with alpha-pinene co-treated with Ozone] results in increased expression of TRIQK mRNA (PMID 32699268)
- [Air Pollutants results in increased abundance of [Acrolein co-treated with methacrylaldehyde co-treated with alpha-pinene co-treated with Ozone]] which results in increased expression of TRIQK mRNA (PMID 32699268)
- [Volatile Organic Compounds co-treated with Ozone] results in increased expression of TRIQK mRNA (PMID 32699268)
- [Air Pollutants results in increased abundance of Ozone] which affects the expression of TRIT1 mRNA (PMID 35430440)
- [Acrolein co-treated with methacrylaldehyde co-treated with Ozone] results in increased expression of TRMT10A mRNA (PMID 32845096)
- [Acrolein co-treated with methacrylaldehyde co-treated with alpha-pinene co-treated with Ozone] results in increased oxidation of TRMT6 mRNA (PMID 32699268)
- [Air Pollutants results in increased abundance of [Acrolein co-treated with methacrylaldehyde co-treated with alpha-pinene co-treated with Ozone]] which results in increased oxidation of TRMT6 mRNA (PMID 32699268)
- [Volatile Organic Compounds co-treated with Ozone] results in increased oxidation of TRMT6 mRNA (PMID 32699268)
- [Acrolein co-treated with methacrylaldehyde co-treated with alpha-pinene co-treated with Ozone] results in decreased expression of TRMU mRNA (PMID 32699268)
- [Air Pollutants results in increased abundance of [Acrolein co-treated with methacrylaldehyde co-treated with alpha-pinene co-treated with Ozone]] which results in decreased expression of TRMU mRNA (PMID 32699268)
- [Volatile Organic Compounds co-treated with Ozone] results in decreased expression of TRMU mRNA (PMID 32699268)
- [Air Pollutants results in increased abundance of Ozone] which affects the expression of TRNT1 mRNA (PMID 35430440)
- [Air Pollutants results in increased abundance of Ozone] which affects the expression of TRPC4AP mRNA (PMID 35430440)
- [Air Pollutants results in increased abundance of Ozone] which affects the expression of TRPM2 mRNA (PMID 35430440)
- [Acrolein co-treated with methacrylaldehyde co-treated with alpha-pinene co-treated with Ozone] results in increased oxidation of TRPM7 mRNA (PMID 32699268)
- [Air Pollutants results in increased abundance of [Acrolein co-treated with methacrylaldehyde co-treated with alpha-pinene co-treated with Ozone]] which results in increased oxidation of TRPM7 mRNA (PMID 32699268)
- [Volatile Organic Compounds co-treated with Ozone] results in increased oxidation of TRPM7 mRNA (PMID 32699268)
- [Acrolein co-treated with methacrylaldehyde co-treated with alpha-pinene co-treated with Ozone] results in increased expression of TRPT1 mRNA (PMID 32699268)
- [Acrolein co-treated with methacrylaldehyde co-treated with Ozone] results in increased expression of TRPT1 mRNA (PMID 32845096)
- [Air Pollutants results in increased abundance of [Acrolein co-treated with methacrylaldehyde co-treated with alpha-pinene co-treated with Ozone]] which results in increased expression of TRPT1 mRNA (PMID 32699268)
- [Volatile Organic Compounds co-treated with Ozone] results in increased expression of TRPT1 mRNA (PMID 32699268)
- [Acrolein co-treated with methacrylaldehyde co-treated with alpha-pinene co-treated with Ozone] results in decreased expression of and results in increased oxidation of TRRAP mRNA (PMID 32699268)
- [Air Pollutants results in increased abundance of [Acrolein co-treated with methacrylaldehyde co-treated with alpha-pinene co-treated with Ozone]] which results in decreased expression of and results in increased oxidation of TRRAP mRNA (PMID 32699268)
- [Volatile Organic Compounds co-treated with Ozone] results in decreased expression of and results in increased oxidation of TRRAP mRNA (PMID 32699268)
- [Air Pollutants results in increased abundance of Ozone] which affects the expression of TRUB2 mRNA (PMID 35430440)
- [Acrolein co-treated with methacrylaldehyde co-treated with alpha-pinene co-treated with Ozone] results in increased oxidation of TSC1 mRNA (PMID 32699268)
- [Air Pollutants results in increased abundance of [Acrolein co-treated with methacrylaldehyde co-treated with alpha-pinene co-treated with Ozone]] which results in increased oxidation of TSC1 mRNA (PMID 32699268)
- [Volatile Organic Compounds co-treated with Ozone] results in increased oxidation of TSC1 mRNA (PMID 32699268)
- [Acrolein co-treated with methacrylaldehyde co-treated with alpha-pinene co-treated with Ozone] results in increased expression of and results in increased oxidation of TSC2 mRNA (PMID 32699268)
- [Air Pollutants results in increased abundance of [Acrolein co-treated with methacrylaldehyde co-treated with alpha-pinene co-treated with Ozone]] which results in increased expression of and results in increased oxidation of TSC2 mRNA (PMID 32699268)
- [Air Pollutants results in increased abundance of Ozone] which affects the expression of TSC2 mRNA (PMID 35430440)
- [Volatile Organic Compounds co-treated with Ozone] results in increased expression of and results in increased oxidation of TSC2 mRNA (PMID 32699268)
- [Acrolein co-treated with methacrylaldehyde co-treated with alpha-pinene co-treated with Ozone] results in increased expression of TSC22D1 mRNA (PMID 32699268)
- [Air Pollutants results in increased abundance of [Acrolein co-treated with methacrylaldehyde co-treated with alpha-pinene co-treated with Ozone]] which results in increased expression of TSC22D1 mRNA (PMID 32699268)
- [Volatile Organic Compounds co-treated with Ozone] results in increased expression of TSC22D1 mRNA (PMID 32699268)
- [Air Pollutants results in increased abundance of Ozone] which affects the expression of TSC22D2 mRNA (PMID 35430440)
- [Air Pollutants results in increased abundance of Ozone] which affects the expression of TSC22D3 mRNA (PMID 35430440)
- [Acrolein co-treated with methacrylaldehyde co-treated with alpha-pinene co-treated with Ozone] results in increased oxidation of TSC22D4 mRNA (PMID 32699268)
- [Air Pollutants results in increased abundance of [Acrolein co-treated with methacrylaldehyde co-treated with alpha-pinene co-treated with Ozone]] which results in increased oxidation of TSC22D4 mRNA (PMID 32699268)
- [Air Pollutants results in increased abundance of Ozone] which affects the expression of TSC22D4 mRNA (PMID 35430440)
- [Volatile Organic Compounds co-treated with Ozone] results in increased oxidation of TSC22D4 mRNA (PMID 32699268)
- [Acrolein co-treated with methacrylaldehyde co-treated with alpha-pinene co-treated with Ozone] results in increased oxidation of TSEN15 mRNA (PMID 32699268)
- [Air Pollutants results in increased abundance of [Acrolein co-treated with methacrylaldehyde co-treated with alpha-pinene co-treated with Ozone]] which results in increased oxidation of TSEN15 mRNA (PMID 32699268)
- [Volatile Organic Compounds co-treated with Ozone] results in increased oxidation of TSEN15 mRNA (PMID 32699268)
- [Air Pollutants results in increased abundance of Ozone] which affects the expression of TSEN34 mRNA (PMID 35430440)
- [Air Pollutants results in increased abundance of Ozone] which affects the expression of TSN mRNA (PMID 35430440)
- [Acrolein co-treated with methacrylaldehyde co-treated with alpha-pinene co-treated with Ozone] results in decreased expression of TSNARE1 mRNA (PMID 32699268)
- [Air Pollutants results in increased abundance of [Acrolein co-treated with methacrylaldehyde co-treated with alpha-pinene co-treated with Ozone]] which results in decreased expression of TSNARE1 mRNA (PMID 32699268)
- [Volatile Organic Compounds co-treated with Ozone] results in decreased expression of TSNARE1 mRNA (PMID 32699268)
- [Acrolein co-treated with methacrylaldehyde co-treated with alpha-pinene co-treated with Ozone] results in increased oxidation of TSPAN4 mRNA (PMID 32699268)
- [Air Pollutants results in increased abundance of [Acrolein co-treated with methacrylaldehyde co-treated with alpha-pinene co-treated with Ozone]] which results in increased oxidation of TSPAN4 mRNA (PMID 32699268)
- [Volatile Organic Compounds co-treated with Ozone] results in increased oxidation of TSPAN4 mRNA (PMID 32699268)
- [Acrolein co-treated with methacrylaldehyde co-treated with alpha-pinene co-treated with Ozone] results in increased oxidation of TSPAN5 mRNA (PMID 32699268)
- [Air Pollutants results in increased abundance of [Acrolein co-treated with methacrylaldehyde co-treated with alpha-pinene co-treated with Ozone]] which results in increased oxidation of TSPAN5 mRNA (PMID 32699268)
- [Air Pollutants results in increased abundance of Ozone] which affects the expression of TSPAN5 mRNA (PMID 35430440)
- [Volatile Organic Compounds co-treated with Ozone] results in increased oxidation of TSPAN5 mRNA (PMID 32699268)
- [Air Pollutants results in increased abundance of Ozone] which affects the expression of TSSC4 mRNA (PMID 35430440)
- [Acrolein co-treated with methacrylaldehyde co-treated with alpha-pinene co-treated with Ozone] results in increased oxidation of TST mRNA (PMID 32699268)
- [Air Pollutants results in increased abundance of [Acrolein co-treated with methacrylaldehyde co-treated with alpha-pinene co-treated with Ozone]] which results in increased oxidation of TST mRNA (PMID 32699268)
- [Volatile Organic Compounds co-treated with Ozone] results in increased oxidation of TST mRNA (PMID 32699268)
- [Acrolein co-treated with methacrylaldehyde co-treated with alpha-pinene co-treated with Ozone] results in increased oxidation of TSTD2 mRNA (PMID 32699268)
- [Air Pollutants results in increased abundance of [Acrolein co-treated with methacrylaldehyde co-treated with alpha-pinene co-treated with Ozone]] which results in increased oxidation of TSTD2 mRNA (PMID 32699268)
- [Volatile Organic Compounds co-treated with Ozone] results in increased oxidation of TSTD2 mRNA (PMID 32699268)
- [Acrolein co-treated with methacrylaldehyde co-treated with alpha-pinene co-treated with Ozone] results in increased oxidation of TTBK2 mRNA (PMID 32699268)
- [Air Pollutants results in increased abundance of [Acrolein co-treated with methacrylaldehyde co-treated with alpha-pinene co-treated with Ozone]] which results in increased oxidation of TTBK2 mRNA (PMID 32699268)
- [Volatile Organic Compounds co-treated with Ozone] results in increased oxidation of TTBK2 mRNA (PMID 32699268)
- [Acrolein co-treated with methacrylaldehyde co-treated with alpha-pinene co-treated with Ozone] results in increased oxidation of TTC31 mRNA (PMID 32699268)
- [Air Pollutants results in increased abundance of [Acrolein co-treated with methacrylaldehyde co-treated with alpha-pinene co-treated with Ozone]] which results in increased oxidation of TTC31 mRNA (PMID 32699268)
- [Volatile Organic Compounds co-treated with Ozone] results in increased oxidation of TTC31 mRNA (PMID 32699268)
- [Air Pollutants results in increased abundance of Ozone] which affects the expression of TTC32 mRNA (PMID 35430440)
- [Air Pollutants results in increased abundance of Ozone] which affects the expression of TTC34 mRNA (PMID 35430440)
- [Air Pollutants results in increased abundance of Ozone] which affects the expression of TTC4 mRNA (PMID 35430440)
- [Acrolein co-treated with methacrylaldehyde co-treated with alpha-pinene co-treated with Ozone] results in decreased expression of TTLL5 mRNA (PMID 32699268)
- [Air Pollutants results in increased abundance of [Acrolein co-treated with methacrylaldehyde co-treated with alpha-pinene co-treated with Ozone]] which results in decreased expression of TTLL5 mRNA (PMID 32699268)
- [Volatile Organic Compounds co-treated with Ozone] results in decreased expression of TTLL5 mRNA (PMID 32699268)
- [Acrolein co-treated with methacrylaldehyde co-treated with alpha-pinene co-treated with Ozone] results in decreased expression of TUBA1B mRNA (PMID 32699268)
- [Air Pollutants results in increased abundance of [Acrolein co-treated with methacrylaldehyde co-treated with alpha-pinene co-treated with Ozone]] which results in decreased expression of TUBA1B mRNA (PMID 32699268)
- [Volatile Organic Compounds co-treated with Ozone] results in decreased expression of TUBA1B mRNA (PMID 32699268)
- [Acrolein co-treated with methacrylaldehyde co-treated with Ozone] results in decreased expression of TUBB2B mRNA (PMID 32845096)
- [Acrolein co-treated with methacrylaldehyde co-treated with alpha-pinene co-treated with Ozone] results in decreased expression of TUBGCP2 mRNA (PMID 32699268)
- [Air Pollutants results in increased abundance of [Acrolein co-treated with methacrylaldehyde co-treated with alpha-pinene co-treated with Ozone]] which results in decreased expression of TUBGCP2 mRNA (PMID 32699268)
- [Volatile Organic Compounds co-treated with Ozone] results in decreased expression of TUBGCP2 mRNA (PMID 32699268)
- [Air Pollutants results in increased abundance of Ozone] which affects the expression of TUBGCP4 mRNA (PMID 35430440)
- [Acrolein co-treated with methacrylaldehyde co-treated with alpha-pinene co-treated with Ozone] results in decreased expression of TUFT1 mRNA (PMID 32699268)
- [Air Pollutants results in increased abundance of [Acrolein co-treated with methacrylaldehyde co-treated with alpha-pinene co-treated with Ozone]] which results in decreased expression of TUFT1 mRNA (PMID 32699268)
- [Volatile Organic Compounds co-treated with Ozone] results in decreased expression of TUFT1 mRNA (PMID 32699268)
- [Acrolein co-treated with methacrylaldehyde co-treated with alpha-pinene co-treated with Ozone] results in decreased expression of and results in increased oxidation of TUG1 mRNA (PMID 32699268)
- [Air Pollutants results in increased abundance of [Acrolein co-treated with methacrylaldehyde co-treated with alpha-pinene co-treated with Ozone]] which results in decreased expression of and results in increased oxidation of TUG1 mRNA (PMID 32699268)
- [Volatile Organic Compounds co-treated with Ozone] results in decreased expression of and results in increased oxidation of TUG1 mRNA (PMID 32699268)
- [Acrolein co-treated with methacrylaldehyde co-treated with alpha-pinene co-treated with Ozone] results in increased oxidation of TVP23B mRNA (PMID 32699268)
- [Air Pollutants results in increased abundance of [Acrolein co-treated with methacrylaldehyde co-treated with alpha-pinene co-treated with Ozone]] which results in increased oxidation of TVP23B mRNA (PMID 32699268)
- [Volatile Organic Compounds co-treated with Ozone] results in increased oxidation of TVP23B mRNA (PMID 32699268)
- [Air Pollutants results in increased abundance of Ozone] which results in increased expression of TWIST1 mRNA (PMID 29791759)
- [Acrolein co-treated with methacrylaldehyde co-treated with alpha-pinene co-treated with Ozone] results in decreased expression of and results in increased oxidation of TWNK mRNA (PMID 32699268)
- [Air Pollutants results in increased abundance of [Acrolein co-treated with methacrylaldehyde co-treated with alpha-pinene co-treated with Ozone]] which results in decreased expression of and results in increased oxidation of TWNK mRNA (PMID 32699268)
- [Volatile Organic Compounds co-treated with Ozone] results in decreased expression of and results in increased oxidation of TWNK mRNA (PMID 32699268)
- [Air Pollutants results in increased abundance of Ozone] which affects the expression of TXNL1 mRNA (PMID 35430440)
- [Air Pollutants results in increased abundance of Ozone] which affects the expression of TXNL4A mRNA (PMID 35430440)
- [Acrolein co-treated with methacrylaldehyde co-treated with alpha-pinene co-treated with Ozone] results in increased oxidation of TXNL4B mRNA (PMID 32699268)
- [Air Pollutants results in increased abundance of [Acrolein co-treated with methacrylaldehyde co-treated with alpha-pinene co-treated with Ozone]] which results in increased oxidation of TXNL4B mRNA (PMID 32699268)
- [Volatile Organic Compounds co-treated with Ozone] results in increased oxidation of TXNL4B mRNA (PMID 32699268)
- [Acrolein co-treated with methacrylaldehyde co-treated with alpha-pinene co-treated with Ozone] results in increased oxidation of TXNRD1 mRNA (PMID 32699268)
- [Air Pollutants results in increased abundance of [Acrolein co-treated with methacrylaldehyde co-treated with alpha-pinene co-treated with Ozone]] which results in increased oxidation of TXNRD1 mRNA (PMID 32699268)
- [Ozone results in increased abundance of Soot metabolite] which results in decreased expression of TXNRD1 mRNA (PMID 28410501)
- [Volatile Organic Compounds co-treated with Ozone] results in increased oxidation of TXNRD1 mRNA (PMID 32699268)
- [Acrolein co-treated with methacrylaldehyde co-treated with alpha-pinene co-treated with Ozone] results in increased oxidation of TXNRD3 mRNA (PMID 32699268)
- [Air Pollutants results in increased abundance of [Acrolein co-treated with methacrylaldehyde co-treated with alpha-pinene co-treated with Ozone]] which results in increased oxidation of TXNRD3 mRNA (PMID 32699268)
- [Volatile Organic Compounds co-treated with Ozone] results in increased oxidation of TXNRD3 mRNA (PMID 32699268)
- [Air Pollutants results in increased abundance of Ozone] which affects the expression of TYK2 mRNA (PMID 35430440)
- [Air Pollutants results in increased abundance of Ozone] which affects the expression of TYMP mRNA (PMID 35430440)
- [Acrolein co-treated with methacrylaldehyde co-treated with alpha-pinene co-treated with Ozone] results in increased expression of TYW1 mRNA (PMID 32699268)
- [Air Pollutants results in increased abundance of [Acrolein co-treated with methacrylaldehyde co-treated with alpha-pinene co-treated with Ozone]] which results in increased expression of TYW1 mRNA (PMID 32699268)
- [Volatile Organic Compounds co-treated with Ozone] results in increased expression of TYW1 mRNA (PMID 32699268)
- [Acrolein co-treated with methacrylaldehyde co-treated with alpha-pinene co-treated with Ozone] results in decreased expression of U2AF1 mRNA (PMID 32699268)
- [Air Pollutants results in increased abundance of [Acrolein co-treated with methacrylaldehyde co-treated with alpha-pinene co-treated with Ozone]] which results in decreased expression of U2AF1 mRNA (PMID 32699268)
- [Volatile Organic Compounds co-treated with Ozone] results in decreased expression of U2AF1 mRNA (PMID 32699268)
- [Air Pollutants results in increased abundance of Ozone] which affects the expression of U2AF2 mRNA (PMID 35430440)
- [Acrolein co-treated with methacrylaldehyde co-treated with alpha-pinene co-treated with Ozone] results in increased oxidation of UACA mRNA (PMID 32699268)
- [Air Pollutants results in increased abundance of [Acrolein co-treated with methacrylaldehyde co-treated with alpha-pinene co-treated with Ozone]] which results in increased oxidation of UACA mRNA (PMID 32699268)
- [Volatile Organic Compounds co-treated with Ozone] results in increased oxidation of UACA mRNA (PMID 32699268)
- [Acrolein co-treated with methacrylaldehyde co-treated with alpha-pinene co-treated with Ozone] results in increased oxidation of UAP1 mRNA (PMID 32699268)
- [Air Pollutants results in increased abundance of [Acrolein co-treated with methacrylaldehyde co-treated with alpha-pinene co-treated with Ozone]] which results in increased oxidation of UAP1 mRNA (PMID 32699268)
- [Volatile Organic Compounds co-treated with Ozone] results in increased oxidation of UAP1 mRNA (PMID 32699268)
- [Air Pollutants results in increased abundance of Ozone] which affects the expression of UAP1L1 mRNA (PMID 35430440)
- [Air Pollutants results in increased abundance of Ozone] which affects the expression of UBA2 mRNA (PMID 35430440)
- [Air Pollutants results in increased abundance of Ozone] which affects the expression of UBA3 mRNA (PMID 35430440)
- [Acrolein co-treated with methacrylaldehyde co-treated with alpha-pinene co-treated with Ozone] results in increased oxidation of UBAC1 mRNA (PMID 32699268)
- [Air Pollutants results in increased abundance of [Acrolein co-treated with methacrylaldehyde co-treated with alpha-pinene co-treated with Ozone]] which results in increased oxidation of UBAC1 mRNA (PMID 32699268)
- [Air Pollutants results in increased abundance of Ozone] which affects the expression of UBAC1 mRNA (PMID 35430440)
- [Volatile Organic Compounds co-treated with Ozone] results in increased oxidation of UBAC1 mRNA (PMID 32699268)
- [Acrolein co-treated with methacrylaldehyde co-treated with alpha-pinene co-treated with Ozone] results in decreased expression of UBALD1 mRNA (PMID 32699268)
- [Air Pollutants results in increased abundance of [Acrolein co-treated with methacrylaldehyde co-treated with alpha-pinene co-treated with Ozone]] which results in decreased expression of UBALD1 mRNA (PMID 32699268)
- [Volatile Organic Compounds co-treated with Ozone] results in decreased expression of UBALD1 mRNA (PMID 32699268)
- [Acrolein co-treated with methacrylaldehyde co-treated with Ozone] results in increased expression of UBAP2L mRNA (PMID 32845096)
- [Air Pollutants results in increased abundance of Ozone] which affects the expression of UBASH3A mRNA (PMID 35430440)
- [Air Pollutants results in increased abundance of Ozone] which affects the expression of UBE2A mRNA (PMID 35430440)
- [Acrolein co-treated with methacrylaldehyde co-treated with alpha-pinene co-treated with Ozone] results in decreased expression of and results in increased oxidation of UBE2D3 mRNA (PMID 32699268)
- [Air Pollutants results in increased abundance of [Acrolein co-treated with methacrylaldehyde co-treated with alpha-pinene co-treated with Ozone]] which results in decreased expression of and results in increased oxidation of UBE2D3 mRNA (PMID 32699268)
- [Volatile Organic Compounds co-treated with Ozone] results in decreased expression of and results in increased oxidation of UBE2D3 mRNA (PMID 32699268)
- [Air Pollutants results in increased abundance of Ozone] which affects the expression of UBE2J2 mRNA (PMID 35430440)
- [Air Pollutants results in increased abundance of Ozone] which affects the expression of UBE2L3 mRNA (PMID 35430440)
- [Air Pollutants results in increased abundance of Ozone] which affects the expression of UBE2M mRNA (PMID 35430440)
- [Air Pollutants results in increased abundance of Ozone] which affects the expression of UBE2S mRNA (PMID 35430440)
- [Acrolein co-treated with methacrylaldehyde co-treated with alpha-pinene co-treated with Ozone] results in decreased expression of UBE2V1 mRNA (PMID 32699268)
- [Acrolein co-treated with methacrylaldehyde co-treated with Ozone] results in decreased expression of UBE2V1 mRNA (PMID 32845096)
- [Air Pollutants results in increased abundance of [Acrolein co-treated with methacrylaldehyde co-treated with alpha-pinene co-treated with Ozone]] which results in decreased expression of UBE2V1 mRNA (PMID 32699268)
- [Air Pollutants results in increased abundance of Ozone] which affects the expression of UBE2V1 mRNA (PMID 35430440)
- [Volatile Organic Compounds co-treated with Ozone] results in decreased expression of UBE2V1 mRNA (PMID 32699268)
- [Acrolein co-treated with methacrylaldehyde co-treated with alpha-pinene co-treated with Ozone] results in decreased expression of UBE3A mRNA (PMID 32699268)
- [Air Pollutants results in increased abundance of [Acrolein co-treated with methacrylaldehyde co-treated with alpha-pinene co-treated with Ozone]] which results in decreased expression of UBE3A mRNA (PMID 32699268)
- [Volatile Organic Compounds co-treated with Ozone] results in decreased expression of UBE3A mRNA (PMID 32699268)
- [Acrolein co-treated with methacrylaldehyde co-treated with alpha-pinene co-treated with Ozone] results in increased oxidation of UBFD1 mRNA (PMID 32699268)
- [Air Pollutants results in increased abundance of [Acrolein co-treated with methacrylaldehyde co-treated with alpha-pinene co-treated with Ozone]] which results in increased oxidation of UBFD1 mRNA (PMID 32699268)
- [Volatile Organic Compounds co-treated with Ozone] results in increased oxidation of UBFD1 mRNA (PMID 32699268)
- [Acrolein co-treated with methacrylaldehyde co-treated with alpha-pinene co-treated with Ozone] results in decreased expression of UBN1 mRNA (PMID 32699268)
- [Air Pollutants results in increased abundance of [Acrolein co-treated with methacrylaldehyde co-treated with alpha-pinene co-treated with Ozone]] which results in decreased expression of UBN1 mRNA (PMID 32699268)
- [Air Pollutants results in increased abundance of Ozone] which affects the expression of UBN1 mRNA (PMID 35430440)
- [Volatile Organic Compounds co-treated with Ozone] results in decreased expression of UBN1 mRNA (PMID 32699268)
- [Air Pollutants results in increased abundance of Ozone] which affects the expression of UBOX5 mRNA (PMID 35430440)
- [Acrolein co-treated with methacrylaldehyde co-treated with alpha-pinene co-treated with Ozone] results in increased oxidation of UBP1 mRNA (PMID 32699268)
- [Air Pollutants results in increased abundance of [Acrolein co-treated with methacrylaldehyde co-treated with alpha-pinene co-treated with Ozone]] which results in increased oxidation of UBP1 mRNA (PMID 32699268)
- [Air Pollutants results in increased abundance of Ozone] which affects the expression of UBP1 mRNA (PMID 35430440)
- [Volatile Organic Compounds co-treated with Ozone] results in increased oxidation of UBP1 mRNA (PMID 32699268)
- [Air Pollutants results in increased abundance of Ozone] which affects the expression of UBR3 mRNA (PMID 35430440)
- [Air Pollutants results in increased abundance of Ozone] which affects the expression of UBTD1 mRNA (PMID 35430440)
- [Air Pollutants results in increased abundance of Ozone] which affects the expression of UBXN1 mRNA (PMID 35430440)
- [Acrolein co-treated with methacrylaldehyde co-treated with alpha-pinene co-treated with Ozone] results in increased expression of UGP2 mRNA (PMID 32699268)
- [Air Pollutants results in increased abundance of [Acrolein co-treated with methacrylaldehyde co-treated with alpha-pinene co-treated with Ozone]] which results in increased expression of UGP2 mRNA (PMID 32699268)
